Pathway figure: HSP-RTK-Akt axis mediates acquired resistance to Ganetespib in HER2-positive breast cancer
Paper: The HSP-RTK-Akt axis mediates acquired resistance to Ganetespib in HER2-positive breast cancer. Christopher E. Eyermann, et al. Cell Death Dis. 2021 Jan;12(1):126. PMC7838268, F5

Caption: a In untreated HER2-positive breast cancer, HER2 and its signaling effectors, supported by the Hsp90 chaperone, promote the survival of cancer cells. b In the HER2-positive breast cancer cells sensitive to Ganetespib, Ganetespib blocks the oncogenic HER2 signaling pathway at multiple levels leading to tumor regression/stagnation. Ganetespib also stimulates the HSF1 transcription factor to activate inducible HSPs, e.g., Hsp27. c In the HER2-positive breast cancer cells resistant to Ganetespib, the upregulated HSPs, in particular Hsp90B, Hsc70 and Hsp27, stabilize multiple compensatory RTKs and their effector Akt/phospho-Akt, leading to tumor survival and growth. Therefore, Akt represents a central actionable node downstream of the HSP/p-RTK resistance program and a therapeutic vulnerability.
